Multiple synostosis syndrome
KEGG disease H00484
Category: Congenital malformation

Proximal symphalangism is a condition characterized by variable fusion of the proximal interphalangeal joints. Multiple synostosis syndrome (SYNS) is a more severe form of proximal symphalangism with additional bone fusions involving carpal, tarsal, and other joints.

## Genes
  (SYNS1) NOG (noggin)
  (SYNS2) GDF5 (growth differentiation factor 5)
  (SYNS3) FGF9 (fibroblast growth factor 9)

## Pathways
  TGF-beta signaling pathway (hsa04350)
  MAPK signaling pathway (hsa04010)
  Regulation of actin cytoskeleton (hsa04810)

## Classification
  Human diseases > Congenital malformations > Congenital malformations of the musculoskeletal system
  Human diseases in ICD-11 classification > 20 Developmental anomalies > Structural developmental anomalies primarily affecting one body system > Structural developmental anomalies of the skeleton > LB90  Joint formation defects

## Cross-references
  ICD-11: LB90.Y
  ICD-10: Q78.8
  MeSH: C536943 C537380 C567839
  OMIM: 186500 610017 612961

## References
  Pedersen JC et al. Multiple synostosis syndrome. Eur J Pediatr 134:273-5 (1980) PMID:7428777
  Dawson K et al. GDF5 is a second locus for multiple-synostosis syndrome. Am J Hum Genet 78:708-12 (2006) doi:10.1086/503204
  Wu XL et al. Multiple synostoses syndrome is due to a missense mutation in exon 2 of FGF9 gene. Am J Hum Genet 85:53-63 (2009) doi:10.1016/j.ajhg.2009.06.007
